MIBiG BGC0001394: phenalamide A2

Organism: Myxococcus stipitatus DSM 14675 (NCBI taxon 1278073)
Biosynthetic class: NRPS, Type I; PKS
Locus: CP004025.1, positions 5512653-5568893
Annotation: completeness unknown, quality questionable.

Compounds
- phenalamide A2: C32H45NO3, 491.3399 Da; SMILES C[C@@H](CO)NC(=O)C(\C)=C\C=C\C=C\C=C\C(\C)=C\[C@@H](C)[C@@H](O)C(\C)=C\[C@@H](C)CCC1=CC=CC=C1; bioactivity: antibacterial, antifungal; database ids npatlas:NPA018050

Genes, in cluster order
- MYSTI_04318 (AGC45616.1; 273 aa, - strand): iron-chelator utilization protein. predicted role: other
- MYSTI_04319 (AGC45617.1; 473 aa, - strand): hypothetical protein
- MYSTI_04320 (AGC45618.1; 1508 aa, - strand): non-ribosomal peptide synthetase. predicted role: biosynthetic; domain order Condensation_LCL - AMP-binding - PCP - TD
- MYSTI_04321 (AGC45619.1; 2143 aa, - strand): polyketide synthase. predicted role: biosynthetic; domain order PKS_KS(Hybrid-KS) - PKS_AT - PKS_DH2 - PKS_KR - PKS_PP
- MYSTI_04322 (AGC45620.1; 5195 aa, - strand): polyketide synthase. predicted role: biosynthetic; domain order PKS_KS(Hybrid-KS) - PKS_AT - PKS_DH - PKS_KR - ACP - PKS_KS(Hybrid-KS) - PKS_AT - PKS_KR - ACP - PKS_KS(Hybrid-KS) - PKS_AT - PKS_DH - PKS_KR - PKS_PP
- MYSTI_04323 (AGC45621.1; 1852 aa, - strand): polyketide synthase. predicted role: biosynthetic; domain order PKS_KS(Hybrid-KS) - PKS_AT - PKS_DH - PKS_KR - PKS_PP
- MYSTI_04324 (AGC45622.1; 1857 aa, - strand): polyketide synthase. predicted role: biosynthetic; domain order PKS_KS(Hybrid-KS) - PKS_AT - PKS_DH - PKS_KR - PKS_PP
- MYSTI_04325 (AGC45623.1; 1880 aa, - strand): polyketide synthase. predicted role: biosynthetic; domain order PKS_KS(Hybrid-KS) - PKS_AT - PKS_DH - PKS_KR - PKS_PP
- MYSTI_04326 (AGC45624.1; 2176 aa, - strand): polyketide synthase. predicted role: biosynthetic; domain order PKS_KS(Hybrid-KS) - PKS_AT - PKS_DH - PKS_ER - PKS_KR - ACP
- MYSTI_04327 (AGC45625.1; 580 aa, - strand): alpha keto acid dehydrogenase complex, E2 component, dihydrolipoamide acetyltransferase. predicted role: biosynthetic, additional; domain order PKS_PP
- MYSTI_04328 (AGC45626.1; 325 aa, - strand): pyruvate dehydrogenase subunit beta. predicted role: biosynthetic, additional
- MYSTI_04329 (AGC45627.1; 344 aa, - strand): pyruvate dehydrogenase complex, E1 component, pyruvate dehydrogenase subunit alpha

Assembly line
Module Unk01 on MYSTI_04320 (NRPS type1): adenylation selecting alanine [Structure-based inference [PMID 27291672]]

References: PMID 27291672